microRNA: hsa-miR-5691
Species: Mus musculus
Database: miRTarBase
Content: experimentally tested microRNA to target interactions; genes are those of the organism named

Weak evidence from HITS-CLIP聽, PMID 24038734 (1):
Wars1
